Pathway figure: Autophagy in Immunity and Cell-Autonomous Defense Against Intracellular Microbes
Paper: Autophagy in Immunity and Cell-Autonomous Defense Against Intracellular Microbes. Vojo Deretic. Immunol Rev. ;240(1):92-104. PMC3057454, F2
Candidate Homo sapiens genes, from OCR of the figure and alias matching: MTOR, WIPI1, WIPI2, ULK1
Candidate Mus musculus genes, from OCR of the figure and alias matching: Mtor, Wipi1, Wipi2, Ulk1

Caption: I. Phase I (initiation): mTOR (mammalian target of rapamycin)-dependent and mTOR-independent pathways can induce autophagy. mTOR works via Ulk1 and 2 (mammalian Atg1 orthologs) that in turn directs (most likely on the ER) appropriate protein and lipid transactions to allow formation of a nascent pre-phagophore () possibly corresponding to the well defined structure in yeast termed pre-autophagosomal structure (or phagophore assembly site; PAS). The pre-phagophore in mammalian cells may emerge from an ER structure termed omegasome (Ω). Contributions of the secretory pathway [ER-Golgi-trans Golgi network (ER-G-TGN)], plasma membrane (PM)-derived organelles and mitochondria (MT) have also been reported: PM, acts possibly as additional source of lipid bilayers or a source of regulatory effects within the endosomal system with which autophagosomes merge during maturation; MT may contribute as a major source of phosphatidylethanolamine (PE) where phosphatydilserine (PS) decarboxylase is located on the MT inner membrane to generate PE from PS for conjugation of LC3 (LC3-II) and as a source of regulatory reactive oxygen intermediates that may promote autophagosome formation; ER-G-TGN contributions are probably complex and affecting the process directly and indirectly at multiple stages. Another major system regulating autophagy is the phosphatidylinositol 3-kinase hVPS34, which generates phosphatidylinositol 3-phopshate (PI3P). DFCP is a protein with two FYVE (PI3P-binding) domains and serves as a marker for the merger of the hVPS34/PI3P systems and TOR/Ulk at the point of autophagy initiation at the ER. hVPS34 is in a complex (often referred to as complex I) with multiple proteins, with Beclin 1 being key for autophagy altogether, and mAtg14 being key specifically for autophagy initiation. WIPI1 and 2 (mammalian Atg18) bind to PI3P and likely facilitate anteretrograde (and retrograde for recycling) membrane and protein flow to the nascent phagosomes. PI3P phosphatases, such as Jumpy/MTMR14, modulate progression of autophagy by tempering PI3P-dependent processes. II. Phase II (elongation and closure): Autophagic membrane is elongated to from a structure known as sensu stricto phagophore (or isolation membrane) based on two conjugation systems: (a) Atg5-Atg12 in complex with Atg16L, which acts as an E3 enzyme (nomenclature borrowed form the ubiquitination system) topologically restricting and enzymatically facilitating (b) conversion of LC3 to LC3-II (lipidated at the C-terminus by PE). Atg16 is a Crohn's disease risk locus in human populations and has also been found in complexes with clathrin at the plasma membrane (not shown). Elongating phagophore, also known as isolation membrane () wraps around its targets and eventually closes to form a sealed double membrane organelle known as sensu stricto autophagosome (). III. Phase III (maturation). Autophagosomes fuse with late endosomal and lysosomal organelles or intermediates in a process dependent on hVPS34 (in complex with Beclin 1 and UVRAG; referred to as complex II). This process is also subject to inhibition/modulation by PI3P phosphatases such as Jumpy/MTMR14. The fusion with lysosomal organelles heralds the dissolution of the inner membrane and formation of autolysosomes, where the degradation of the captured material occurs.
